Nitroblue Tetrazolium
Homo sapiens, Comparative Toxicogenomics Database, MeSH D009580

Interactions in context:
- CSF2 protein affects the susceptibility to Nitroblue Tetrazolium (PMID 8471626)
- CSF2 protein affects the susceptibility to [Nitroblue Tetrazolium co-treated with methyl 2,5-dihydroxycinnamate] (PMID 8471626)
- CSF2 protein affects the susceptibility to [Nitroblue Tetrazolium co-treated with psi-tectorigenin] (PMID 8471626)
- CSF2 protein affects the susceptibility to [Nitroblue Tetrazolium co-treated with Staurosporine] (PMID 8471626)

Effects on cell and tissue processes:
- [6-formylindolo(3,2-b)carbazole results in increased cellular response to UV-A] which results in increased reduction of Nitroblue Tetrazolium, in Foreskin, Keratinocytes, Cell Line, Transformed (PMID 25431849)
